Reactions and enzymes of one metabolic pathway
- beta-N-acetylglucosaminylglycopeptide beta-1,4-galactosyltransferase (EC 2.4.1.38) [Homo sapiens B4GALT1, B4GALT2, B4GALT3; Mus musculus B4galt1, B4galt2, B4galt3]; N-acetyllactosamine synthase (EC 2.4.1.90) [Homo sapiens B4GALT1, B4GALT2, B4GALT3, B4GALT4; Mus musculus B4galt1, B4galt2, B4galt3, B4galt4]: UDP-alpha-D-galactose + N-acetyl-beta-D-glucosaminylglycopeptide = UDP + beta-D-galactosyl-(1->4)-N-acetyl-beta-D-glucosaminylglycopeptide
   note: natural substrates, generic, protein
   ids: KEGG R04495; MetaCyc 2.4.1.38-RXN; BRENDA BR47655
- fucosylgalactoside 3-alpha-galactosyltransferase (EC 2.4.1.37) [Homo sapiens ABO; Mus musculus Abo]: UDP-alpha-D-galactose + H type 2 histo-blood group antigen = B type 2 histo-blood group antigen + UDP + H+
   note: natural substrates, protein
   ids: MetaCyc RXN-18245
- 4-galactosyl-N-acetylglucosaminide 3-alpha-L-fucosyltransferase (EC 2.4.1.152) [Homo sapiens FUT3, FUT4, FUT5, FUT6, FUT9; Mus musculus Fut4, Fut9]: GDP-beta-L-fucose + beta-D-galactosyl-(1->4)-N-acetyl-D-glucosaminyl-R = GDP + beta-D-galactosyl-(1->4)-[alpha-L-fucosyl-(1->3)]-N-acetyl-D-glucosaminyl-R
   note: natural substrates, protein
   ids: KEGG R03519; MetaCyc GALACTOSIDE-3-FUCOSYLTRANSFERASE-RXN; BRENDA BR47649
- type 2 galactoside alpha-(1,2)-fucosyltransferase (EC 2.4.1.344) [Homo sapiens FUT1, FUT2; Mus musculus Fut1, Fut2]: GDP-beta-L-fucose + type 2 histo-blood group antigen precursor disaccharide = H type 2 histo-blood group antigen + GDP + H+
   note: natural substrates, protein
   ids: MetaCyc RXN-18235
- 4-galactosyl-N-acetylglucosaminide 3-alpha-L-fucosyltransferase (EC 2.4.1.152) [Homo sapiens FUT3, FUT4, FUT5, FUT6, FUT9; Mus musculus Fut4, Fut9]: GDP-beta-L-fucose + H type 2 histo-blood group antigen = Lewis y epitope + H+ + GDP
   note: natural substrates, protein
   ids: MetaCyc RXN-18249
- 4-galactosyl-N-acetylglucosaminide 3-alpha-L-fucosyltransferase (EC 2.4.1.152) [Homo sapiens FUT3, FUT4, FUT5, FUT6, FUT9; Mus musculus Fut4, Fut9]: GDP-beta-L-fucose + A type 2 histo-blood group antigen = A (Lewis y) histo-blood group epitope + H+ + GDP
   note: natural substrates, protein
   ids: MetaCyc RXN-18250
- 4-galactosyl-N-acetylglucosaminide 3-alpha-L-fucosyltransferase (EC 2.4.1.152) [Homo sapiens FUT3, FUT4, FUT5, FUT6, FUT9; Mus musculus Fut4, Fut9]: GDP-beta-L-fucose + B type 2 histo-blood group antigen = B (Lewis y) histo-blood group epitope + H+ + GDP
   note: natural substrates, protein
   ids: MetaCyc RXN-18251
- 4-galactosyl-N-acetylglucosaminide 3-alpha-L-fucosyltransferase (EC 2.4.1.152) [Homo sapiens FUT3, FUT4, FUT5, FUT6, FUT9; Mus musculus Fut4, Fut9]: GDP-beta-L-fucose + N-acetyl-alpha-neuraminyl-(2rarr3)-beta-D-galactosyl-(1rarr4)-N-acetyl-beta-D-glucosaminyl-R = sialyl-Lewis x epitope + H+ + GDP
   note: natural substrates, generic
   ids: MetaCyc RXN-18254
- N-acetyllactosaminide alpha-2,3-sialyltransferase (EC 2.4.3.6) [Homo sapiens ST3GAL6, ST3GAL4, ST3GAL3; Mus musculus St3gal6, St3gal4, St3gal3]: CMP-N-acetyl-beta-neuraminate + type 2 histo-blood group antigen precursor disaccharide = N-acetyl-alpha-neuraminyl-(2rarr3)-beta-D-galactosyl-(1rarr4)-N-acetyl-beta-D-glucosaminyl-R + CMP + H+
   note: natural substrates, generic, protein
   ids: MetaCyc 2.4.99.6-RXN
- glycoprotein-fucosylgalactoside alpha-N-acetylgalactosaminyltransferase (EC 2.4.1.40) [Homo sapiens ABO; Mus musculus Abo]: UDP-N-acetyl-alpha-D-galactosamine + H type 2 histo-blood group antigen = A type 2 histo-blood group antigen + UDP + H+
   note: natural substrates, protein
   ids: MetaCyc RXN-18243
-  (EC 2.8.2): 3'-phosphoadenylyl-sulfate + sialyl-Lewis x epitope = adenosine 3,5'-bisphosphate + 6-sulfo-sialyl Lewis x epitope + H+
   note: natural substrates
   ids: MetaCyc RXN-18262
Gene names in square brackets are Swiss-Prot proteins with that EC number.

Pathway: ABH and Lewis epitopes biosynthesis from type 2 precursor disaccharide (MetaCyc pathway; reactions matched in BKMS-react)